# proto-oncogene tyrosine-protein kinase Ret
KEGG ortholog K05126
Symbol: RET
EC: 2.7.10.1

[Pathways]
  MAPK signaling pathway (map04010)
  Calcium signaling pathway (map04020)
  PI3K-Akt signaling pathway (map04151)
  Pathways in cancer (map05200)
  Thyroid cancer (map05216)
  Non-small cell lung cancer (map05223)
  Central carbon metabolism in cancer (map05230)

[Diseases]
  Non-small cell lung cancer (H00014)
  Thyroid cancer (H00032)
  Multiple endocrine neoplasia syndrome (H00247)
  Hirschsprung disease (H00910)
  Malignant paraganglioma (H01510)
  Medullary thyroid cancer (H01592)

[Functional classification]
  KEGG Orthology (KO) > Brite Hierarchies > Protein families: metabolism > Protein kinases
  Enzymes > 2. Transferases > 2.7  Transferring phosphorus-containing groups > 2.7.10  Protein-tyrosine kinases > 2.7.10.1  receptor protein-tyrosine kinase
  Protein kinases > Receptor tyrosine kinases (RTK) > RET family

[Genes in model organisms]
  Homo sapiens (human): RET
  Mus musculus (house mouse): Ret
  Drosophila melanogaster (fruit fly): Ret
  Rattus norvegicus (rat): Ret
  Danio rerio (zebrafish): ret

[References]
  Santoro M et al. Minireview: RET: normal and abnormal functions. Endocrinology 145:5448-51 (2004) doi:10.1210/en.2004-0922
  Jhiang SM. The RET proto-oncogene in human cancers. Oncogene 19:5590-7 (2000) doi:10.1038/sj.onc.1203857
  Mullican SE et al. GFRAL is the receptor for GDF15 and the ligand promotes weight loss in mice and nonhuman primates. Nat Med 23:1150-1157 (2017) doi:10.1038/nm.4392
